Organism: Homo sapiens

Subunits:
Growth factor receptor-bound protein 2 (GRB2, UniProt P62993). Isoform GRB3-3 does not bind to phosphorylated epidermal growth factor receptor (EGFR) but inhibits EGF-induced transactivation of a RAS-responsive element. Isoform GRB3-3 acts as a dominant negative protein over GRB2 and by suppressing proliferative signals, may trigger active programmed cell death
SHC-transforming protein 1 (SHC1, UniProt P29353)

Enzyme or complex: SHC-GRB2 complex